# MIG1 regulon (part 1 of 2)

Organism: Saccharomyces cerevisiae S288c
Source: YEASTRACT+
Targets: 2903 genes: 359 with DNA binding evidence, 2754 with expression evidence, 210 with both
Sign: positive means that the factor raises the gene's expression

lacZ - wt vs mutant promoter sequence (direct evidence; Grauslund 1999, PMID 10536147). Strain S288c. Condition: Medium 2% glucose. Genes negatively regulated (1):
GUT1

EMSA (direct evidence; Moreno-Herrero 2001, PMID 11162492). Strain S288c. Condition: in vitro. Genes bound (1):
HXK2

lacZ - wt vs mutant promoter sequence (direct evidence; Unnikrishnan 2003, PMID 12697770). Strain S288c. Condition: SD medium stationary phase. Genes negatively regulated (1):
GSY1

Chip-on-chip (direct evidence; Harbison 2004, PMID 15343339). Strain S288c. Condition: YPD medium; mid-log phase. Genes bound (22):
SSK22, SOR2, BUD30, ATG9, APT2, YDR442W, DSF1, HXT13, RPP1, IMA3, IMA4, HXT9, IMA5, SOR1, CSC1, INP2, TIF11, IMA2, HXT11, GDB1, YIL171W, HXT12

EMSA (direct evidence; Moreno 2005, PMID 15667322). Strain S288c. Condition: in vitro. Genes bound (1):
SUC2

EMSA (direct evidence; Nehlin 1991, PMID 1915298). Strain S288c. Condition: in vitro. Genes bound (2):
GAL4, GAL1

ChIP (direct evidence; Lim 2011, PMID 21323640). Strain S288c. Condition: YPD medium; mid-log phase. Genes bound (1):
GAL1

EMSA (direct evidence; Nehlin 1990, PMID 2167835). Strain S288c. Condition: raffinose. Genes bound (1):
SUC2

ChIP (direct evidence; Vega 2016, PMID 26865637). Strain S288c. Condition: grown in YEPD until an OD600 of 0.8 was reached. Afterwards half of the culture was exposed to YEPE for 60 min. Genes negatively regulated (1):
SUC2

ChIP (direct evidence; Galello 2017, PMID 28812308). Strain SP1. Condition: Cells grown in glucose-containing medium to an OD600 of 1. Genes bound (1):
TPK1

ChIP (direct evidence; Adamczyk 2017, PMID 28961268). Strain MB159-4D. Condition: YP medium 2% glucose. Genes negatively regulated (1):
HXT2

ChIP (direct evidence; PMID 37099808). Strain 288c. Condition: YNB medium. Genes bound (1):
SSY5

EMSA (direct evidence; Lundin 1994, PMID 8114729). Strain S288c. Condition: in vitro. Genes bound (8):
GAL3, SUC2, HAP4, FPS1, MAL61, MAL62, MEL1, MAL63

EMSA (direct evidence; Lundin 1994, PMID 8114729). Strain S288c. Genes bound (4):
MIG1, MAL61, MAL62, MAL63

DNA footprinting (direct evidence; Lundin 1994, PMID 8114729). Strain S288c. Condition: in vitro. Genes bound (4):
PDC1, FBP1, GAL4, GAL1

EMSA (direct evidence; Hu 1995, PMID 8529272). Strain S288c. Condition: in vitro. Genes bound (1):
SUC2

DNA footprinting (direct evidence; Wang 1997, PMID 9020190). Strain S288c. Condition: in vitro. Genes bound (1):
MAL62

lacZ - wt vs mutant promoter sequence (direct evidence; Randez-Gil 1997, PMID 9111319). Strain S288c. Condition: SC medium; mid-log phase. Genes negatively regulated (1):
CAT8

DNA footprinting (direct evidence; Frolova 1999, PMID 9973625). Strain S288c. Condition: YPD medium; mid-log phase. Genes bound (2):
GAL4, GAL1

Chip-on-chip (direct evidence; Lee 2002, PMID 12399584). Strain S288c. Condition: YPD medium; mid-log phase. Genes bound (49):
GRS1, YBR124W, IFA38, FTH1, BUG1, MDH3, SLX5, YCF1, NSE3, DIT1, VPS52, IZH1, HLR1, PCM1, AFG1, PXP1, ANK1, ADE57, MPO1, CDH1, ERP6, YGR011W, YGR111W, RSM27, GUT2,
SFC1, RSC58, REX3, PSY3, YLR415C, YLR416C, VPS36, KAR5, SOV1, GCV2, NOP2, TRM112, FPK1, RRI2, YOL029C, PUP1, KRE5, BRR1, YMC1, YAL037W, CYS3, SWC3, PTH2, YNCJ0019C

Chip-on-chip (direct evidence; Workman 2006, PMID 16709784). Strain S288c. Genes bound (36):
GRS1, CDC28, CDC50, ASM4, SSS1, YCF1, RGP1, HVG1, GLN3, YPI1, RPN11, ANK1, KAP114, MCY1, ESP1, TEL2, SHY1, GPI1, CCH1, MRPL20, PRP16, YLR415C, VPS36, SOV1, FPK1,
SPT20, YOL029C, YSP3, AHC1, HST3, PRT1, THI6, LEA1, SUV3, YMC1, SWC3

ChIP-exo (direct evidence; Rossi 2021, PMID 33692541). Strain BY4741. Condition: YPD medium, 25.C. Genes bound (254):
YAL064W, TEF2, ICS2, AMN1, RPS6B, COS111, MAL33, PGK1, SSK22, SOL2, SOR2, HXT15, SSB1, PRR2, SIT4, GPD1, GAL3, SNQ2, ENA5, ENA2, ENA1, NRG1, RPS13, RAD55, SED1,
GIS1, AHA1, YAP6, SWM1, GIC2, YRA1, EFT2, PDR15, APT2, SSN2, YHP1, PPN1, AGE1, API2, SNA2, FIT1, STL1, PRB1, FRD1, GLY1, IES6, UTR2, ANP1, UTR5, HYP2,
MIT1, TIR1, ARB1, PHM8, SPO73, RPS8B, LSM5, YER158C, AGP3, AQY3, ZNF1, GAT1, MDJ1, YFL015C, HSP12, RPL2A, MIG2, RCK1, RPL1B, PUS2, PYC1, PMA1, BRP1, CAX4, FMP48,
ERG25, YGR067C, ART5, TPO2, TDH3, YGR210C, ZPR1, YAP1802, MPC3, SCW4, RPL8A, WSC4, ERG11, ERC1, HXT4, HXT1, ENO2, RPS4B, IMA3, CSS1, POG1, SGA1, HXT9, IMA5, PRM10,
IME2, YJL027C, TDH2, RSM7, YJR115W, RPS4A, YJR146W, HMS2, HXT16, SOR1, JEN1, MNN4, PTK1, GPM1, YKL097C, CWP2, CWP1, FBA1, MMO1, PHD1, YKR041W, UTH1, YKR075C, ESL2, PCK1,
UBI4, ENT4, TPO1, ISA1, SSA2, PUF3, YEH1, IZH3, UBR2, RPL15A, PDC1, STU2, RPL10, CCW12, HOG1, YLR122C, SLS1, RRN5, YLR156W, YLR159W, YLR161W, YLR162W, TOP3, THI7, RSO55,
CTS1, YLR287C, ECM38, EXG1, ACO1, ATG39, MRPL15, RPP0, FKS1, TAL1, ILV5, BER1, DIF1, CAR2, PHO84, RPM2, PLB2, YMR007W, HXT2, BUD22, SOK2, AAC1, NAT4, MOT3, YMR082C,
GID8, NDE1, FKS3, PCL1, SSB2, YNL146W, MFA2, RPL9B, HXT17, MAN2, HXT11, RPL18A, SHR5, ZEO1, ADH1, YOL085C, PHM7, MAM3, DDR2, SPE2, TIR2, CIN5, YOR029W, HMS1, YOR062C,
RPL3, RGS2, EFT1, ATG40, PDR5, ENV9, SRL1, YOR342C, PUT4, FRE3, DIP5, RPL1A, YIG1, CSM4, GUP2, RPS6A, RPS9A, LCL1, SKS1, RMI1, HAL1, CSR2, YPR064W, ROX1, TEF1,
GDB1, CYC3, CDC19, SSA1, EFB1, RPS8A, PRX1, YBL044W, ECM13, PRE7, YBL029C-A, RPL4A, YBR032W, EDS1, TEC1, PRY1, PRY3, TYC1, LYS20, YDR524C-B, YGR035W-A, YIR018C-A, YLR156C-A, YLR285C-A, AMK1,
YOR032W-A, COA2, YLR159C-A, YDR524W-C

lacZ - wt vs TF mutant (indirect evidence; Bojunga 1999, PMID 10628872). Strain CEN.PK2-1C. Condition: Cells grown in SC medium with 3% ethanol. Genes negatively regulated (1):
CAT8

lacZ - wt vs TF mutant (indirect evidence; Tsujimoto 2000, PMID 10960096). Strain S288c. Condition: cells grown in YPD medium to log phase (basal conditions). Genes negatively regulated (1):
DOG2

Northern blot - wt vs TF mutant (indirect evidence; Zhou 2001, PMID 11281938). Strain S288c. Condition: growth in YPD medium to log phase (glucose repression conditions). Genes negatively regulated (3):
SUC2, GAL10, GAL1

lacZ - wt vs TF mutant (indirect evidence; Zaragoza 2001, PMID 11563983). Strain W303-1A. Condition: Glucose repression; cells expressing CYC1-URS1-lacZ (upsteam repression sequence 1 of FBP1) grown in YNB with glucose. Genes negatively regulated (1):
FBP1

lacZ - wt vs TF mutant (indirect evidence; Zaragoza 2001, PMID 11563983). Strain W303-1A. Condition: Glucose repression; cells expressing CAT8-lacZ grown in YNB with glucose. Genes negatively regulated (1):
CAT8

 (Lodi 2002, PMID 11810259). Strain S288c. Genes regulated, sign not stated (1):
JEN1

Northern blot - wt vs TF mutant (indirect evidence; Hagerman 2002, PMID 12393187). Strain Mig1wt (a ade2 his3 leu2 lys2 trp1 ura3). Condition: Early log phase cells treated with YN medium supplemented with 2% dextrose for 2 h. Genes negatively regulated (1):
COQ5

lacZ - wt vs TF mutant (indirect evidence; Hagerman 2002, PMID 12393187). Strain Mig1wt (a ade2 his3 leu2 lys2 trp1 ura3). Condition: Cells expressing pCOQ5-lacZ grown in YN medium supplemented with 2% dextrose for 18 h. Genes negatively regulated (1):
COQ5

Northern blot - wt vs TF mutant (indirect evidence; Nehlin 1992, PMID 1437546). Strain S288c. Condition: Yeast cultures were grown in rich raffinose media (1% yeast extract, 2% peptone, 3% raffmose) and glucose was then added to a final concentration of 2 %; cells were harvested after 40 min. Genes negatively regulated (1):
SUC2

lacZ - wt vs TF mutant (indirect evidence; Kaniak 2004, PMID 14871952). Strain BY4743. Condition: Cells were grown in galactose and then transfered for 4% glucose (glucose repression) until mid-log phase. Genes negatively regulated (4):
SNF3, MRK1, MIG1, HXT2

Northern blot - wt vs TF mutant (indirect evidence; Lascaris 2004, PMID 15073302). Strain CEN.PK113. Condition: Glucose repression. Cells grown in rich medium containing glucose (YPD medium). Genes negatively regulated (1):
CYT1

lacZ - wt vs TF mutant (indirect evidence; Enjalbert 2004, PMID 15221454). Strain S288c. Condition: early exponential phase in a Δpho85 background. Genes negatively regulated (1):
GSY2

Northern blot - wt vs TF overexpression (indirect evidence; Harkness 2004, PMID 15514051). Strain S288c. Condition: SD medium. Genes positively regulated (3):
APC4, SUC2, APC9

Microarray analysis - wt vs TF overexpression (indirect evidence; Bro 2005, PMID 16269670). Strain CEN.PK113-7D. Condition: Cells were grown under well-controlled conditions in aerobic batch cultures on a minimal medium with an initial galactose concentration of 15 g/liter. Cells were harvested at a residual galactose concentration of 7.5 +/- 2.0 g/liter in the middle of the exponential growth phase. Genes negatively regulated (23):
PHO5, MAL31, SOR2, HXT15, URC2, HXT13, HXT10, CEG1, MIG1, YGR022C, MAL12, RGI2, HXT16, URA1, YKL031W, CTS1, ECM5, HXT17, RIB4, ARG1, AMF1, GAL4, ZAP1

Microarray analysis - wt vs TF overexpression (indirect evidence; Bro 2005, PMID 16269670). Strain CEN.PK113-7D. Condition: Cells were grown under well-controlled conditions in aerobic batch cultures on a minimal medium with an initial galactose concentration of 15 g/liter. Cells were harvested at a residual galactose concentration of 7.5 +/- 2.0 g/liter in the middle of the exponential growth phase. Genes positively regulated (9):
URA3, ARI1, MGA1, MLH2, GAL80, CLN1, SCW10, LAP3, MDH2

Microarray analysis - wt vs TF mutant (indirect evidence; Westergaard 2007, PMID 16878332). Strain S288c. Condition: Exponential phase cells cultivated in Verduyn growth medium with 40 g/L glucose. Genes negatively regulated (20):
MAL32, MTH1, TIM11, SIT1, HXK1, IMA1, SUC2, COA1, SSL2, PRK1, YJL218W, COX17, YLR294C, HXT2, FIT2, FIT3, RTC6, YPL113C, ATP4, MEL1

Microarray analysis - wt vs TF mutant (indirect evidence; Westergaard 2007, PMID 16878332). Strain S288c. Condition: Exponential phase cells cultivated in Verduyn growth medium with 40 g/L glucose. Genes positively regulated (10):
YBR300C, KTA1, ADP1, CYK3, MZM1, RGD2, YGL108C, YLL053C, EST1, AIM45

lacZ - wt vs TF mutant (indirect evidence; Platara 2006, PMID 17023428). Strain DBY746. Condition: Cells grown in YPD until A660 of 0.5 to 0.7, alkaline stress was provoked by resuspending cells in YPD containing 50 nM TAPS adjusted to pH 8.0 by adding KOH. Genes negatively regulated (1):
ENA1

lacZ - wt vs TF mutant (indirect evidence; Platara 2006, PMID 17023428). Strain DBY746. Condition: Cells grown in YPD until A660 of 0.5 to 0.7, resuspended in YPD medium adjusted to pH 6.3. Genes negatively regulated (1):
ENA1

Enzyme activity - wt vs TF mutant (indirect evidence; Sarma 2007, PMID 17237508). Strain S288c. Condition: SC medium; mid-log phase. Genes negatively regulated (1):
SUC2

Microarray analysis - wt vs TF mutant (indirect evidence; Westholm 2008, PMID 19087243). Strain S288c. Condition: Exponential phase cells growing in YPD (2% glucose). Genes negatively regulated (9):
MAL31, PDR15, ZNF1, MAL11, ISF1, YMR206W, MPF1, YPR196W, SUC4

Microarray analysis - wt vs TF mutant (indirect evidence; Westholm 2008, PMID 19087243). Strain S288c. Condition: Exponential phase cells growing in YPD (2% glucose). Genes positively regulated (2):
FMP45, RPI1

Northern blot - wt vs TF mutant (indirect evidence; Nehlin 1991, PMID 1915298). Strain S288c. Condition: glucose repression and galactose fully inducing conditions (cells grown to mid-log phase in 2% galactose and 2% glucose). Genes negatively regulated (1):
GAL2

lacZ - wt vs TF mutant (indirect evidence; Lorenz 2009, PMID 19164565). Strain S288c. Condition: SC medium; mid-log phase. Genes negatively regulated (2):
SUC2, CAT8

His3 - wt vs TF mutant (indirect evidence; Karunanithi 2012, PMID 22904036). Strain S288c. Condition: YPGal medium; mid-log phase. Genes negatively regulated (1):
FUS1

RT-PCR - wt vs TF mutant (indirect evidence; Zhao 2014, PMID 25017437). Strain S288c. Genes negatively regulated (1):
NYV1

GFP - wt vs TF mutant (indirect evidence; Gutin 2015, PMID 26446933). Strain S288c. Condition: Log phase. Genes positively regulated (1):
HSP12

RT-PCR - wt vs TF mutant (indirect evidence; Lin 2015, PMID 26466562). Strain S288c. Condition: oxidative stress. Genes negatively regulated (1):
GSY1

RT-PCR - wt vs TF mutant (indirect evidence; Wang 2017, PMID 27770224). Strain S288c. Condition: grown in SD medium; inoculated in Phe medium with initial OD600 = 1.0. Genes negatively regulated (3):
ARO10, ARO9, CAT8

RT-PCR - wt vs TF mutant (indirect evidence; Wang 2017, PMID 27770224). Strain YS58. Condition: SC with His, Leu and Trp at 28.C for 18 h. Genes negatively regulated (3):
ARO10, ARO9, CAT8

lacZ - wt vs TF mutant (indirect evidence; Hovsepian 2017, PMID 28468835). Strain BY4741. Condition: Glucose o/n + lactate 2h. Genes negatively regulated (1):
CSR2

lacZ - wt vs TF mutant (indirect evidence; Galello 2017, PMID 28812308). Strain BY4741. Condition: Glucose. Genes negatively regulated (1):
TPK1

RT-PCR - wt vs TF mutant (indirect evidence; Galello 2017, PMID 28812308). Strain BY4741. Condition: Glucose. Genes negatively regulated (1):
TPK1

RT-PCR - wt vs TF mutant (indirect evidence; Galello 2017, PMID 28812308). Strain SP1. Condition: Cells grown in glucose-containing medium to an OD600 of 1. Genes negatively regulated (1):
TPK1

lacZ - wt vs TF mutant (indirect evidence; Galello 2017, PMID 28812308). Strain BY4741. Condition: Glycerol. Genes positively regulated (1):
TPK3

RT-PCR - wt vs TF mutant (indirect evidence; Galello 2017, PMID 28812308). Strain BY4741. Condition: Glycerol. Genes positively regulated (1):
TPK3

RT-PCR - wt vs TF mutant (indirect evidence; Galello 2017, PMID 28812308). Strain SP1. Condition: Cells grown in glycerol-containing medium to an OD600 of 1. Genes positively regulated (2):
TPK3, TPK2

SWATH- and DIA-based proteomic workflow (indirect evidence; Xiao 2018, PMID 29611422). Strain ScY01 . Condition: YPD at 40 and 30.C separately for 14 h . Genes negatively regulated (18):
PHO3, GGC1, HXT3, ARO10, PDR15, PCM1, ERG28, MET6, ARI1, HXT1, ARO9, BAT2, ADE4, ERG24, PHM7, CYT1, THI6, KRE6

RT-PCR - wt vs TF mutant (indirect evidence; Yang 2018, PMID 30210459). Strain 1308. Condition: Biofilm cells grown in YPD. Genes positively regulated (3):
FLO9, FLO5, FLO1

RT-PCR - wt vs. TF double mutant (indirect evidence; Mizuno 2020, PMID 32986716). Strain W303. Condition: SD(-N) + 6mM dithiothreitol (DTT), 25.C. Genes negatively regulated (1):
ATG39

RT-PCR - wt vs. TF mutant (indirect evidence; Sunwoo 2021, PMID 33043399). Strain CEN:PK2. Condition: Ethanol fermentation of K. alvarezii hydrolysate (after glucose depletion). Genes negatively regulated (3):
GAL3, GAL80, GAL4

RT-PCR - wt vs TF mutant (indirect evidence; Laidlaw 2021, PMID 33443082). Strain BY4742. Condition: YPD medium. Genes negatively regulated (2):
YAP1802, YAP1801

RT-PCR - wt vs. TF double mutant (indirect evidence; Li 2022, PMID 35028974). Condition: YPD medium + 200mM hydroxyurea. Genes negatively regulated (1):
ZWF1

RT-PCR - wt vs TF mutant (indirect evidence; PMID 35526810). Strain BY4741. Condition: SC medium. Genes negatively regulated (1):
HXT2

RT-PCR - wt vs TF mutant (indirect evidence; PMID 35526810). Strain BY4741. Condition: SC 0.01% glucose medium. Genes positively regulated (1):
HXT2

lacZ - wt vs TF mutant (indirect evidence; Ozcan 1995, PMID 7862149). Strain S288c. Condition: YPD medium; mid-log phase. Genes negatively regulated (4):
SNF3, HXT3, HXT4, HXT2

lacZ - wt vs TF mutant (indirect evidence; Hedges 1995, PMID 7891685). Strain S288c. Condition: Growth in SCD4 (synthetic complete containing 4% glucose) medium lacking uracil. Genes negatively regulated (1):
CAT8

Northern blot - wt vs TF mutant (indirect evidence; Hu 1995, PMID 8529272). Strain S288c. Condition: maltose induction conditions. Genes negatively regulated (2):
MAL12, MAL63

 (Hu 1995, PMID 8529272). Strain S288c. Genes regulated, sign not stated (3):
MAL61, MAL62, MAL63

lacZ - wt vs TF mutant (indirect evidence; Hu 1995, PMID 8529272). Strain S288c. Condition: maltose induction conditions; constitutive Mal-activator (MAL64) strain. Genes negatively regulated (2):
MAL61, MAL62

lacZ - wt vs TF mutant (indirect evidence; Rahner 1996, PMID 8710504). Strain JS91.15-23. Condition: SC medium 2% glucose. Genes negatively regulated (1):
CAT8

Invertase - wt vs TF mutant (indirect evidence; Lutfiyya 1996, PMID 8756637). Strain S288c. Condition: YPD medium; mid-log phase. Genes negatively regulated (4):
SUC2, FBP1, HXT2, GAL1

lacZ - wt vs TF mutant (indirect evidence; Ozcan 1996, PMID 8816466). Strain S288c. Condition: YPD medium; mid-log phase. Genes negatively regulated (2):
HXT4, HXT2

 (Wang 1997, PMID 9020190). Strain S288c. Genes regulated, sign not stated (1):
MAL62

Enzyme activity - wt vs TF mutant (indirect evidence; Wang 1997, PMID 9020190). Strain S288c. Condition: SD medium; mid-log phase. Genes negatively regulated (1):
MAL63

Northern blot - wt vs TF mutant (indirect evidence; Naik 1997, PMID 9045801). Strain BJ8317. Condition: YPD. Genes negatively regulated (1):
PRB1

lacZ - wt vs TF mutant (indirect evidence; Alepuz 1997, PMID 9383192). Strain S288c. Condition: High pH- cells incubated for 1h in YPD buffered to pH8.5 with TAPS (final concentration 50mM). Genes negatively regulated (1):
ENA1

lacZ - wt vs TF mutant (indirect evidence; Proft 1999, PMID 9858577). Strain S288c. Condition: YPD medium; mid-log phase. Genes negatively regulated (1):
ENA1

Microarray analysis - wt vs TF overexpression (indirect evidence; Chua 2006, PMID 16880382). Condition: Cells grown in selective medium supplemented with 2% raffinose before induction with 2% galactose for 3 h. Genes positively regulated (170):
PHO3, RAD16, ATG42, RTC2, ARA1, ICS2, SSE2, YPC1, ENP1, HAB1, APE3, SUL1, CIT2, PGK1, HSP30, EMA35, YCR101C, HBT1, YDL199C, COP1, RDI1, YDL129W, YDL124W, MTF2, YDL038C,
BSC1, GPM2, NTH1, MRH1, CPP3, NRG1, TPI1, FMP16, TPS2, SED1, CPR1, HSP42, GGA1, NKP1, IAT4, HSP31, EDC2, PIC2, YER079W, GDI1, SPI1, THI5, AGP3, OTU1, HSP12,
YPS5, HOS2, ATG1, AMS1, VPS73, TOS8, MIG1, UGA1, NQM1, RME1, YGR045C, ERG25, ROM1, CTT1, CLD1, TDH3, SOL4, ENO1, GND2, RAD2, YHR022C, PCL5, RTC3, HXT5, GRE3,
UBA4, YHR140W, ENO2, FMO1, ERG9, OM45, RPI1, SGA1, RNR3, PIG2, TIR3, TOH1, YJL163C, FMP33, YJL107C, SET4, YJR096W, PIR3, FBA1, PHD1, AIM26, MAE1, GPX1, POM33, EMP46,
XDJ1, HRT3, AHP1, CFT2, GID11, IDP2, TFS1, INA1, MSC1, TSL1, ADH3, SIP5, ALD3, DDR48, PAI3, YMR181C, GAD1, HOR7, MLO1, YMR265C, ADH2, SNO4, COS1, YTP1, YNL234W,
NNR1, YNL195C, YNL194C, YGP1, AQR1, MSG5, NCE103, YNR014W, IMA2, YOL153C, GRE2, ADH1, PHM7, ATG19, DDR2, DFG16, DBP5, TMC1, SPP2, PNS1, DCS2, TYE7, PDE2, YOR389W, HSP33,
SRP68, FMP40, PUS1, TPK2, GUP2, CUP9, REV3, PEP4, PDR12, IRC15, LSP1, RRG8, NCE102, SUE1, CDC19, FUN19, MOH1, TIP1, HSP26, TDH1

Microarray analysis - wt vs TF overexpression (indirect evidence; Chua 2006, PMID 16880382). Condition: Cells grown in selective medium supplemented with 2% raffinose before induction with 2% galactose for 3 h. Genes negatively regulated (47):
MRPS5, MRPL27, MAL33, FUS1, MRP10, MTH1, RSM18, PET117, OXA1, AGA2, ASK10, TOS2, YGR226C, COX23, SUC2, INO1, IBA57, TIM8, MRPL31, DHR2, MDM35, MRPL20, MMP1, COX17, PAM18,
NFG1, SST2, PRP39, MRPL39, AIM34, MGS1, IBD2, ATP23, MRPL50, NDJ1, ARG1, PTC5, MF(ALPHA)1, MRPL40, EEB1, ECM23, MRPS16, MRP21, IAI11, TCM62, ARG3, ICS3

Microarray analysis - WT vs TF Deletion (indirect evidence; Westholm 2008, PMID 19087243). Strain BY4742. Condition: Grown overnight on YPD with 2% glucose at 30°C, diluted to OD600 = 0.2, and then grown to an OD600 = 1. Genes positively regulated (186):
PHO3, TFC1, ICS2, YCL002C, NPP1, YDL218W, GLT1, SND1, YDR222W, PHM8, FCY21, SHC1, YER158C, SEC4, ZRT1, ARI1, MIG1, FMP48, CLB1, CLD1, WSC4, VPS35, GLG2, MTC1, TDH2,
YJR015W, TES1, LSM8, ISY1, OSM1, STE18, YJR087W, RPL43B, RSF2, URA1, YRA2, FAS1, RCN1, APL2, CWP2, YJU3, SMY1, PSG1, ANR2, SPT23, PRP40, CCE1, YPT52, RQT4, SET3,
GAP1, SHB17, YKR045C, RHO4, OMA1, TVP38, TPO1, GEP5, YLR101C, TML25, NHA1, SPE4, STM1, HRD3, PNP1, BNA5, MAP1, ERF2, RPS30A, UBC12, FKS1, NIT3, VID22, BER1, ATG23,
IMD3, RAD10, WAR1, FPR3, COG8, DAK1, MFT1, VPS71, RPS18B, GIS4, TAP42, MCM1, BUB2, AAC1, SEG1, AIP1, LAF1, ADE17, DPI35, TIF34, TPP1, DDR48, YMR173W-A, MMT1, INP1,
MRE11, PEP5, CUS1, SAP30, YMR265C, RSN1, GSR1, DYN3, CAF40, RAD50, SQS1, PPN2, YNL193W, PBR1, RPS3, DCP2, DBP2, POR1, COX5A, BOP3, RCF2, SNF12, CPR8, POP2, ZPS1,
DCP1, MDH2, SMF1, RPL18A, GPM3, TSR4, DIS3, ERP4, STD1, CKA2, VPS5, RGS2, YOR111W, MTR10, PNS1, ALE1, SYC1, NPT1, STE4, PNT1, PAC1, TPO4, HEM4, RFM1, MUM3,
ISW2, MIP1, FEX1, SAM3, SAM4, RBD2, PCL8, SRP72, IDI1, ATP4, MFM1, KTR6, TIF6, MDM36, YPR148C, NCE102, DPM1, OAF1, AIM2, ERP2, CDC15, YAR068W, ATP1, GAL10, ATP3,
TIP1, BAP2, UBX6, SNR17A, SNR37, SNR55, SNR75, SNR77, SNR78, SNR9, RDN5-3

Microarray analysis - WT vs TF Deletion (indirect evidence; Westholm 2008, PMID 19087243). Strain BY4742. Condition: Grown overnight on YPD with 2% glucose at 30°C, diluted to OD600 = 0.2, and then grown to an OD600 = 1. Genes negatively regulated (140):
PTC4, MRPS9, PPS1, MRPL27, CTP1, MAL33, MAL32, SSK22, SOL2, YDL241W, SNF3, MRK1, KNH1, GAL3, MLG1, EHD3, SNF11, AFR1, YCF1, AHA1, ADR1, MRPL7, MET32, MTH1, HXT3,
BCS1, ARO10, MRP20, TRS120, YDR476C, RSM28, GNP1, GRH1, RMD6, YEF1, MIG3, JHD1, ICL1, UBP9, MAG1, PUG1, AQY3, SWP82, RGD2, RPO41, PAU5, YFH7, FAB1, MET10, HXK1,
HXK2, MTO1, MIG2, RAD54, MRF1, PYC1, SDS23, NMA2, YGR011W, IMO32, NAT2, MRPS35, PEX35, ATF2, RNR4, DIE2, YAP1802, MPC3, LSC2, IMA1, PAU12, ARN1, GUT1, GOS1, RPN1,
YHI9, DOG2, YHK8, YHR054C, HXT4, YHR112C, DMA1, COX23, TOM71, ARO9, GND1, AIM46, SET5, SUC2, GUT2, RPL40A, PRM5, MAM33, YIL067C, RNR3, NEO1, MET30, SSM4, ATG45, PAN1,
IMA4, XPT1, JEN1, MBR1, UBP11, MHT1, MMP1, PAU23, MEF1, ALT1, PIG1, TMA10, YML131W, RGM1, CAT8, ESBP6, CRC1, ISU2, RDL1, COT1, RDR1, FIT3, GAL4, OYE3, ODC1,

Systematic name: YGL035C
Product: transcription factor MIG1
